Relations of Homo sapiens DEFB121 in Comparative Toxicogenomics Database, through Pathway Commons
Pathway Commons computed the links between genes from records about chemicals. Many just mean that two genes share a chemical or a treatment in the cited papers.

DEFB121 is affected by CGP 52608 [PMID 28238834]; aflatoxin B1 [PMID 27153756]; benzo[a]pyrene [PMID 27901495].
DEFB121 is in a complex with RORA.